Caption: Rewiring yeast central carbon metabolism for efficient production of aromatic chemicals. Introduction of a phosphoketolase (EC 4.1.2.22)-based pathway (green) to divert the glycolytic flux toward the formation of E4P. This consisted of a phosphoketolase to irreversibly cleave F6P into E4P and AcP, and a phosphotransacetylase to convert AcP into acetyl-CoA. The shikimate and AAA biosynthesis pathway were systematically investigated to relieve bottlenecks for biosynthesis of l-Phe and l-Tyr, two substrates for p-HCA production. A phenylalanine ammonia lyase and a cinnamic acid hydroxylase (PAL branch, pink) and a tyrosine ammonia lyase (TAL branch, blue) were both employed for the biosynthesis of p-HCA production. Further optimization of carbon distribution between glycolysis and the AAA biosynthesis pathway was achieved by fine-tuning glycolytic flux at phosphofructokinase and pyruvate kinase (blue triangles), via a combinatory promoter screening approach (see the main text). Glc glucose, G6P glucose-6-phosphate, F6P fructose-6-phosphate, F1,6BP fructose 1,6-biphosphate, G3P glyceraldehyde 3-phosphate, PEP phosphoenolpyruvate, Pyr pyruvate, AcP acetyl-phosphate, Ac-CoA acetyl-CoA, TCA tricarboxylic acid cycle, Ru5P ribulose 5-phosphate, R5P ribose-5-phosphate, X5P xylulose-5-phosphate, S7P sedoheptulose 7-phosphate, E4P erythrose-4-phosphate, DAHP 3-deoxy-d-arabino-2-heptulosonic acid 7-phosphate, CHA chorismic acid, PPA prephenate, l-Phe l-phenylalanine, l-Tyr l-tyrosine, l-Trp l-tryptophan, p-HCA p-coumaric acid
Paper: Rewiring carbon metabolism in yeast for high level production of aromatic chemicals. Quanli Liu, et al. Nat Commun. 2019;10:4976. PMC6823513, F1
Pathway figure: Rewiring yeast central carbon metabolism for efficient production of aromatic chemicals
